MNXR165751: anthocyanin 5-(6'''-hydroxycinnamoyltransferase)

Reaction: (E)-4-coumaroyl-CoA + an anthocyanidin 3,5-di-O-beta-D-glucoside = CoA + an anthocyanidin 3-O-beta-D-glucoside 5-O-beta-D-[(6-O-(E)-4-coumaroyl)glucoside]
Mass and charge balanced.
Compounds:
- (E)-4-coumaroyl-CoA (MNXM1363816; chebi:85008), C30H38N7O18P3S, charge -4, SMILES CC(C)(COP(=O)([O-])OP(=O)([O-])OC[C@H]1O[C@@H](N2C=NC3=C2N=CN=C3N)[C@H](O)[C@@H]1OP(=O)([O-])[O-])[C@@H](O)C(=O)NCCC(=O)NCCSC(=O)/C=C/C1=CC=C(O)C=C1
- an anthocyanidin 3,5-di-O-beta-D-glucoside (MNXM739552; chebi:57503), C27H28O15*2, charge 0, SMILES [*]C1=CC(C2=[O+]C3=C(C=C2O[C@@H]2O[C@H](CO)[C@@H](O)[C@H](O)[C@H]2O)C(O[C@@H]2O[C@H](CO)[C@@H](O)[C@H](O)[C@H]2O)=CC([O-])=C3)=CC([*])=C1O
- CoA (MNXM727276; chebi:57287), C21H32N7O16P3S, charge -4, SMILES CC(C)(COP(=O)([O-])OP(=O)([O-])OC[C@H]1O[C@@H](N2C=NC3=C2N=CN=C3N)[C@H](O)[C@@H]1OP(=O)([O-])[O-])[C@@H](O)C(=O)NCCC(=O)NCCS
- an anthocyanidin 3-O-beta-D-glucoside 5-O-beta-D-[(6-O-(E)-4-coumaroyl)glucoside] (MNXM743359; chebi:144773), C36H34O17*2, charge 0, SMILES [*]C1=CC(C2=[O+]C3=CC([O-])=CC(OC4O[C@H](COC(=O)/C=C/C5=CC=C(O)C=C5)[C@@H](O)[C@H](O)[C@H]4O)=C3C=C2O[C@@H]2O[C@H](CO)[C@@H](O)[C@H](O)[C@H]2O)=CC([*])=C1O
EC numbers: 2.3.1.153 (anthocyanin 5-(6'''-hydroxycinnamoyltransferase))

The same reaction in each source database:
- Rhea 15661: an anthocyanidin 3,5-di-O-beta-D-glucoside + (E)-4-coumaroyl-CoA = an anthocyanidin 3-O-beta-D-glucoside 5-O-beta-D-[(6-O-(E)-4-coumaroyl)glucoside] + CoA
